p-cumate degradation to 2-hydroxypentadienoate

Source: MetaCyc pathway diagram

Identifier: PWY-5163

Processes:
1. O2 + NADH + p-cumate + H+ => (2R,3S)-2,3-dihydroxy-2,3-dihydro-p-cumate + NAD+
   catalysed by: p-cumate 2,3-dioxygenase (CmtAc, CmtAb, CmtAd, CmtAa)
2. NAD+ + (2R,3S)-2,3-dihydroxy-2,3-dihydro-p-cumate => 2,3-dihydroxy-p-cumate + NADH + H+
   catalysed by: CmtB
3. O2 + 2,3-dihydroxy-p-cumate => H+ + 2-hydroxy-3-carboxy-6-oxo-7-methylocta-2,4-dienoate
   catalysed by: CmtC
4. H+ + 2-hydroxy-3-carboxy-6-oxo-7-methylocta-2,4-dienoate => CO2 + 2-hydroxy-7-methyl-6-oxo-2,4-octadienoate
   catalysed by: CmtD
5. 2-hydroxy-7-methyl-6-oxo-2,4-octadienoate + H2O => H+ + isobutanoate + (2Z)-2-hydroxypenta-2,4-dienoate
   catalysed by: HbpD; CmtE
